Pathway: 1-deoxy-D-xylulose 5-phosphate biosynthesis
Organism: Chlamydia muridarum (strain MoPn / Nigg)

Class: Metabolic intermediate biosynthesis

Sub-pathway: 1-deoxy-D-xylulose 5-phosphate from D-glyceraldehyde 3-phosphate and pyruvate
Step 1 of 1: 1-deoxy-D-xylulose-5-phosphate synthase, gene dxs (TC_0608), UniProt Q9PK62, EC 2.2.1.7
  D-glyceraldehyde 3-phosphate + pyruvate + H(+) = 1-deoxy-D-xylulose 5-phosphate + CO2 [RHEA:12605]
  Cofactors: Mg(2+), thiamine diphosphate
  Function: Catalyzes the acyloin condensation reaction between C atoms 2 and 3 of pyruvate and glyceraldehyde 3-phosphate to yield 1-deoxy-D-xylulose-5-phosphate (DXP).
  Evidence for the pathway: by sequence model
